Reaction: H2O + dCTP <-> Phosphate + dCDP (SABIO-RK)

SARS coronavirus: nucleoside-triphosphatase (EC 3.6.1.15). Source: The severe acute respiratory syndrome (SARS) coronavirus NTPase/helicase belongs to a distinct class of 5` to 3` viral helicases (PMID 12917423).
  - H2O + dCTP => dCDP + Phosphate; rate law Michaelis-Menten; recombinant; pH 6.6, 25 °C; kcat 14.3 s^-1, concentration(dCTP) 0 to 0.003 M, concentration(unknown compound) 8e-09 M, Km(dCTP) 0.00022 M, kcat/Km(dCTP) 6.5e+04 M^-1 s^-1